Organism: Arabidopsis thaliana
Source: ATRM (Arabidopsis Transcriptional Regulatory Map)

Activated targets (12):
- AXR3 (AT1G04250), AUX/IAA transcriptional regulator family protein: PMID 18287041
- ACS4 (AT2G22810), 1-aminocyclopropane-1-carboxylate synthase 4: PMID 18287041
- ABI3 (AT3G24650), AP2/B3-like transcriptional factor family protein: PMID 17208960, 17522888, 16731585, 18476867
- FUS3 (AT3G26790), AP2/B3-like transcriptional factor family protein: PMID 17522888, 16731585, 14597573, 18422904, 18476867
- WRI1 (AT3G54320), Integrase-type DNA-binding superfamily protein: PMID 17419836, 18689444
- IAA30 (AT3G62100), indole-3-acetic acid inducible 30: PMID 16492731
- YUC2 (AT4G13260), Flavin-binding monooxygenase family protein: PMID 18287041
- IAA1 (AT4G14560), indole-3-acetic acid inducible: PMID 18287041
- AT2S3 (AT4G27160), seed storage albumin 3: PMID 16492731, 14597573, 15695463
- YUC4 (AT5G11320), Flavin-binding monooxygenase family protein: PMID 18287041
- AGL15 (AT5G13790), AGAMOUS-like 15: PMID 16492731, 18305206
- SDH2-3 (AT5G65165), succinate dehydrogenase 2-3: PMID 19261733

Repressed targets (2):
- GA3OX2 (AT1G80340), gibberellin 3-oxidase 2: PMID 18305206, 15516508
- ABI5 (AT2G36270), Basic-leucine zipper (bZIP) transcription factor family protein: PMID 17522888

Regulon: LEC2 regulon
Regulator gene: AT1G28300, AP2/B3-like transcriptional factor family protein
